Pathway figure: The MEP pathway. All biosynthetic steps of the pathway are shown. The eight enzymes involved in the MEP pathway are shown in bold ()
Paper: Expression and promoter analysis of MEP pathway enzyme-encoding genes in Pinus massoniana Lamb. Peihuang Zhu, et al. PeerJ. 2022;10:e13266. PMC9012177, F1

Caption: G3P, glyceraldehyde 3-phosphate; DXS, 1-deoxy-d-xylulose 5-phosphate synthase; DXP, 1-deoxy-d-xylulose 5-phosphate; DXR, 1-deoxy-D-xylulose-5-phosphate reductoisomerase; MEP, 2-C-methyl-d-erythritol 4-phosphate; MCT, 2-C-methyl-D-erythritol 4-phosphate cytidylyltransferase; CDP-ME, -diphosphocytidyl-2-C-methyl-D-erythritol; CMK, 4-(cytidine 5′-diphospho)-2-C-methyl-D- erythritol kinase; CDP-MEP, 2-phosopho- 4-(cytidine 5′-diphospho)-2-C-methyl-D-erythritol; MDS, 2-C-methyl-D-erythritol 2,4-cyclodiphosphate synthase; Me-cPP, 2-C-methyl-d- erythritol 2,4-cyclodiphosphate; HDS, 4-hydroxy-3-methylbut-2-enyl diphosphate synthase; HMBPP, 4-hydroxy-3-methylbut-2-enyl diphosphate; HDR, 4-hydroxy-3-methylbut-2-enyl diphosphate reductase; IPPI, Isopentenyl diphosphate D-isomerase; IPP, isopentenyl diphosphate; DMAPP, dimethylallyl diphosphate; GPP, geranyl diphosphate; GGPP, geranylgeranyl diphosphate.
